Abcc2 mouse PMID:20060011
GO-CAM causal activity model. Organism: Mus musculus.

Activities:
1. activity of Abcc2 [PMID 20060011]
   is causally upstream of or within step 2 (response to toxic substance) [PMID 20060011]

2. response to toxic substance
   occurs in: renal tubule [PMID 20060011]
   N-acetyl-S-(1,2-dichlorovinyl)-L-cysteine

3. ATP-dependent activity, enabled by Abcc2 [PMID 20060011]
   occurs in: vesicle [PMID 20060011]

4. toxin transmembrane transporter activity, enabled by Abcc2 [PMID 20060011]
   occurs in: vesicle [PMID 20060011]

5. activity of Abcc2 [PMID 20060011]
   is causally upstream of or within step 6 (xenobiotic detoxification by transmembrane export across the plasma membrane) [PMID 20060011]

6. xenobiotic detoxification by transmembrane export across the plasma membrane
   occurs in: renal tubule [PMID 20060011]
   N-acetyl-S-(1,2-dichlorovinyl)-L-cysteine

7. activity of Abcc2 [PMID 20060011]
   is causally upstream of or within step 8 (intracellular transport) [PMID 20060011]

8. intracellular transport
   occurs in: renal tubule [PMID 20060011]
   N-acetyl-S-(1,2-dichlorovinyl)-L-cysteine
Other statements:
- ATP-dependent activity
- Abcc2
- molecular_function
- renal tubule
- response to toxic substance
- toxin transmembrane transporter activity
- vesicle
- xenobiotic detoxification by transmembrane export across the plasma membrane

Gene products: Abcc2